fructose 2,6-diphosphate
Mus musculus, Comparative Toxicogenomics Database, MeSH C027652

Fructose 2,6-diphosphate results in decreased activity of protein:
- Fbp1 (PMID 31974165)

Interactions in context:
- PFKFB1 gene mutant form results in decreased abundance of fructose 2,6-diphosphate (PMID 31974165)

Effects on cell and tissue processes:
- Aurintricarboxylic Acid inhibits the reaction [[fructose 2,6-diphosphate results in increased positive regulation of hexokinase activity] which results in increased phosphofructokinase activity], in Liver, Hepatocytes, Cells, Cultured (PMID 31974165)
- [fructose 2,6-diphosphate results in increased positive regulation of hexokinase activity] which results in increased phosphofructokinase activity, in Liver, Hepatocytes, Cells, Cultured (PMID 31974165)
- Aurintricarboxylic Acid inhibits the reaction [fructose 2,6-diphosphate results in increased positive regulation of hexokinase activity], in Liver, Hepatocytes, Cells, Cultured (PMID 31974165)
- fructose 2,6-diphosphate results in increased positive regulation of hexokinase activity, in Liver, Hepatocytes, Cells, Cultured (PMID 31974165)
